Moxifloxacin hydrochloride
KEGG compound C08054

[Properties]
  Formula: C21H24FN3O4. HCl
  Exact mass: 437.1518
  Mol weight: 437.89

[Comment]
  Same as: D00874

[Cross-references]
  CAS: 186826-86-8
  PubChem: 10254
  ChEBI: 7008
  J-GLOBAL: J785.620B
